MNXR147014: aldehyde:oxygen oxidoreductase

Reaction: an aldehyde (MNXM277) + O2 (MNXM735438) + H2O (WATER) = H2O2 (MNXM732620) + Carboxylate (MNXM739615)
Not balanced or not checked.
Compounds:
- an aldehyde (MNXM277; chebi:17478), CHO*, charge 0, SMILES [*]C=O
- O2 (MNXM735438; chebi:15379), O2, charge 0, SMILES O=O
- H2O (WATER; mnx:WATER), H2O, charge 0, SMILES [H]O[H]
- H2O2 (MNXM732620; chebi:16240), H2O2, charge 0, SMILES [H]OO[H]
- Carboxylate (MNXM739615; keggC:C00060), CO2*, charge -1, SMILES [*]C(=O)[O-]
EC numbers: 1.2.3.1 (aldehyde oxidase)

The same reaction in each source database:
- KEGG R00635 (aldehyde:oxygen oxidoreductase): Aldehyde + Oxygen + H2O <=> Carboxylate + Hydrogen peroxide
